Organism: Homo sapiens

Complexes listed under this subunit:
1. Sac3p/Thp1p complex: [this subunit], PCID2 [Compleat; PMID 12411502]

Subunit: MCM3AP